Schematic representation illustrating mechanisms of the neurotoxic effect of PrPΔ214-229
Misfolding leads the way to unraveling signaling pathways in the pathophysiology of prion diseases. Berta Puig, et al. Prion. 2016;10(6):434-443. PMC5161300, FIGURE 1

Schematic representation illustrating mechanisms of the neurotoxic effect of PrPΔ214-229. (A) In steady-state conditions, PrPΔ214-229 is found mainly at the ER but also slightly at the Golgi and plasma membrane probably following the RESET pathway. In our cell model (but not in the transgenic mice) we see activation of p38-MAPK at steady state levels. We hypothesize that, in this case, this activation leads to protein homeostasis. (B) After applying external stress conditions to cells or, in the case of Tg(PrPΔ214-229) mice due to aging, PrPΔ214-229 leaves the ER in order to follow the RESET pathway for degradation but, due to the mutation, is retained at the Golgi. We hypothesize that this leads to activation of Golgi-resident receptors (e.g., KDEL receptor) leading to increased p38-MAPK phosphorylation and cell death.

Candidate Homo sapiens genes, from OCR of the figure and alias matching: MAPK13, MAPK14, MAPK11, MAPK12
